Outline of the Hippo signalling pathway
Drug Repurposing: Exploring Potential Anti-Cancer Strategies by Targeting Cancer Signalling Pathways. Natalia Haddad, et al. Biology (Basel). 2024 Jun;13(6). PMC11200741, F3

Outline of the Hippo signalling pathway. (A) The Hippo signalling pathway is considered in the “ON” state when MTS1/2 is phosphorylated and binds to the respective SAV1 C-domain. This allows a heterodimer to be formed, causing consecutive phosphorylation of MOB1 and LATS1/2 kinases. This results in YAP/TAZ being phosphorylated and recruiting the 14-3-3 protein, causing either cytoplasmic retention or proteolytic degradation. Thus, TEAD ultimately inhibits the transcription of target genes associated with cell proliferation, survival, and migration (perceived in red X). (B) The Hippo signalling pathway is in the “OFF” state when no phosphorylation of MTS1/2, SAV1-C domain, MOB1, and LATS1/2 kinases occurs. Therefore, YAP/TAZ is not phosphorylated and is localized to the nucleus, where it binds and forms a complex with TEAD to stimulate transcription of target genes such as: c-MYC, CYR61, and CTGF (perceived as black arrow). This figure is an illustration21 by Haddad et al. and has not been published elsewhere

Possible Homo sapiens genes, matched automatically to the figure's text: SAV1, LATS2, LATS1, MYC
